EC 3.1.12.2: DNA-3'-diphospho-5'-guanosine diphosphatase (BRENDA)
Reaction: [DNA]-3'-diphospho-5'-guanosine + H2O = [DNA]-3'-phosphate + GMP
Class: Hydrolases > Acting on ester bonds > Exodeoxyribonucleases producing 3′-phosphomonoesters
Synonyms: aprataxin, APTX, DNA-3'pp5'G guanylate hydrolase, HNT3